BTB/POZ domain-containing adapter for CUL3-mediated RhoA degradation protein
KEGG ortholog K15074
Symbol: BACURD

[Functional classification]
KEGG Orthology (KO) > Brite Hierarchies > Protein families: genetic information processing > Ubiquitin system
Ubiquitin system > Ubiquitin ligases (E3) > Multi subunit type E3 > Cul3 complex > Adoptor and target recognizing subunit (BTB)

[Genes in model organisms]
Homo sapiens (human): KCTD13, TNFAIP1, KCTD10
Mus musculus (house mouse): Tnfaip1, Kctd13, Kctd10
Drosophila melanogaster (fruit fly): CG10465
Caenorhabditis elegans (nematode): D2045.8
Rattus norvegicus (rat): Tnfaip1, Kctd13, Kctd10
Danio rerio (zebrafish): kctd13, tnfaip1, kctd10

[References]
Chen Y et al. Cullin mediates degradation of RhoA through evolutionarily conserved BTB adaptors to control actin cytoskeleton structure and cell movement. Mol Cell 35:841-55 (2009) doi:10.1016/j.molcel.2009.09.004
